Phenylalanine, tyrosine and tryptophan biosynthesis in an organism that the file does not name
Subsystem of OptFlux repository model iCM925, a genome-scale metabolic model of an organism that the file does not name. It holds 20 reactions and 24 genes.

reaction | equation | compartment | EC | gene rule | PMID
AGHY | arog-L => co2 + h2o + phe-L | cytoplasm | - | Cbei_4573 | -
DDPA: 3-deoxy-D-arabino-heptulosonate 7-phosphate synthetase | e4p + h2o + pep => 2dda7p + pi | cytoplasm | 2.5.1.54 | Cbei_0692 or Cbei_2438 or Cbei_4577 or Cbei_4569 | -
DHQS: 3-dehydroquinate synthase | 2dda7p => 3dhq + pi | cytoplasm | 4.2.3.4 | Cbei_4576 or Cbei_4092 | -
DHQD | 3dhq <=> 3dhsk + h2o | cytoplasm | - | Cbei_3627 or Cbei_4570 | -
SHK3D | 3dhsk + h + nadph => nadp + skm | cytoplasm | - | Cbei_4572 | -
SHKK: Shikimate kinase | atp + skm => adp + h + skm5p | cytoplasm | 2.7.1.71 | Cbei_4571 | -
PSCVT: 3-phosphoshikimate 1-carboxyvinyltransferase | pep + skm5p <=> 3psme + pi | cytoplasm | 2.5.1.19 | Cbei_4575 | -
CHORS: Chorismate synthase | 3psme => chor + pi | cytoplasm | 4.2.3.5 | Cbei_4574 | -
ANS: Anthranilate synthase | chor + gln-L => anth + glu-L + h + pyr | cytoplasm | 4.1.3.27 | Cbei_1749 or Cbei_1750 or Cbei_4119 | -
ANPRT: Anthranilate phosphoribosyltransferase | anth + prpp => ppi + pran | cytoplasm | 2.4.2.18 | Cbei_1751 | -
PRAI: Phosphoribosylanthranilate isomerase | pran <=> 2cpr5p | cytoplasm | 5.3.1.24 | Cbei_1753 | -
IGPS: Indole-3-glycerol-phosphate synthase | 2cpr5p + h => 3ig3p + co2 + h2o | cytoplasm | 4.1.1.48 | Cbei_1752 | -
TRPS1: Tryptophan synthase (indoleglycerol phosphate) | 3ig3p + ser-L => g3p + h2o + trp-L | cytoplasm | 4.2.1.20 | Cbei_1755 or Cbei_1754 | -
TRPS3: Tryptophan synthase (indoleglycerol phosphate) | 3ig3p <=> g3p + indole | cytoplasm | 4.1.2.8, 4.2.1.20 | Cbei_1755 or Cbei_1756 | -
TRPS2: Tryptophan synthase (indole) | indole + ser-L => h2o + trp-L | cytoplasm | 4.2.1.122, 4.2.1.20 | Cbei_1755 or Cbei_1755 | -
ANS2: Anthranilate synthase 2 | chor + nh4 => anth + h + h2o + pyr | cytoplasm | 4.1.3.27 | Cbei_1749 or Cbei_1750 | -
CHORM: Chorismate mutase | chor => pphn | cytoplasm | 5.4.99.5 | Cbei_1295 or Cbei_4573 | -
PPND2: Prephenate dehydrogenase  NADP | nadp + pphn => 34hpp + co2 + nadph | cytoplasm | 1.3.1.13 | Cbei_4568 | -
PPNDH: Prephenate dehydratase | h + pphn => co2 + h2o + phpyr | cytoplasm | 4.2.1.51, 4.2.1.91 | Cbei_4573 | -
SHK3Dx | 3dhsk + h + nadh => nad + skm | cytoplasm | - | Cbei_4572 | -

Genes: Cbei_4573, Cbei_1751, Cbei_1749, Cbei_1750, Cbei_4119, Cbei_1295, Cbei_4574, Cbei_0692, Cbei_2438, Cbei_4577, Cbei_4569, Cbei_3627, Cbei_4570, Cbei_4576, Cbei_4092, Cbei_1752, Cbei_4568, Cbei_1753, Cbei_4575, Cbei_4572, Cbei_4571, Cbei_1755, Cbei_1754, Cbei_1756